Ankrah2021 - Genome scale metabolic model of Drosophila gut microbe Acetobacter fabarum (BioModels MODEL2002040002): Demand reaction
Organism: Acetobacter fabarum
2 reactions.

Boundary reactions, cytoplasm, enters the system: apoprotein; 1-Aminopropan-2-ol.